Protoporphyrin-IX biosynthesis in Escherichia coli O127:H6 (strain E2348/69 / EPEC)

Class: Porphyrin-containing compound metabolism

Sub-pathway: 5-aminolevulinate from L-glutamyl-tRNA(Glu)
Step 1 of 2: Glutamyl-tRNA reductase, gene hemA (E2348C_1333), UniProt B7UQ98, EC 1.2.1.70
  (S)-4-amino-5-oxopentanoate + tRNA(Glu) + NADP(+) = L-glutamyl-tRNA(Glu) + NADPH + H(+) [RHEA:12344]
  Function: Catalyzes the NADPH-dependent reduction of glutamyl-tRNA(Glu) to glutamate 1-semialdehyde (GSA).
  Evidence for the pathway: by sequence model
Step 2 of 2: Glutamate-1-semialdehyde 2,1-aminomutase, gene hemL (E2348C_0161), UniProt B7UIK1, EC 5.4.3.8
  (S)-4-amino-5-oxopentanoate = 5-aminolevulinate [RHEA:14265]
  Cofactors: pyridoxal 5'-phosphate
  Location: Cytoplasm
  Evidence for the pathway: by sequence model

Sub-pathway: coproporphyrinogen-III from 5-aminolevulinate
Step 4 of 4: Uroporphyrinogen decarboxylase, gene hemE (E2348C_4304), UniProt B7UPF2, EC 4.1.1.37
  uroporphyrinogen III + 4 H(+) = coproporphyrinogen III + 4 CO2 [RHEA:19865]
  Location: Cytoplasm
  Function: Catalyzes the decarboxylation of four acetate groups of uroporphyrinogen-III to yield coproporphyrinogen-III.
  Evidence for the pathway: by sequence model

Sub-pathway: protoporphyrinogen-IX from coproporphyrinogen-III (O2 route)
Step 1 of 1: Oxygen-dependent coproporphyrinogen-III oxidase, gene hemF (E2348C_2620), UniProt B7UGD5, EC 1.3.3.3
  coproporphyrinogen III + O2 + 2 H(+) = protoporphyrinogen IX + 2 CO2 + 2 H2O [RHEA:18257]
  Cofactors: Mn(2+)
  Location: Cytoplasm
  Function: Involved in the heme biosynthesis. Catalyzes the aerobic oxidative decarboxylation of propionate groups of rings A and B of coproporphyrinogen-III to yield the vinyl groups in protoporphyrinogen-IX.
  Evidence for the pathway: by sequence model
